Caption: Schematic representation of the arsenic induced liver damages and induction of gene expression through the Keap1-Nrf2-ARE signaling pathway.
Paper: In Vivo Effect of Arsenic Trioxide on Keap1-p62-Nrf2 Signaling Pathway in Mouse Liver: Expression of Antioxidant Responsive Element-Driven Genes Related to Glutathione Metabolism. Ritu Srivastava, et al. ISRN Hepatol. 2013;2013:817693. PMC4890898, F8
Pathway figure: The arsenic induced liver damages and induction of gene expression through the Keap1-Nrf2-ARE signaling pathway
